Pathway figure: Cofilin regulating actin dynamics and initiating HSV-1 entry
Paper: Epidermal Growth Factor Receptor-PI3K Signaling Controls Cofilin Activity To Facilitate Herpes Simplex Virus 1 Entry into Neuronal Cells. Kai Zheng, et al. mBio. 2014 Jan-Feb;5(1):e00958-13. PMC3903278, F8
Text mining of the figure suggests these Homo sapiens genes: EGFR, RHO, LIMK1, ROCK1

Caption: Model of cofilin regulating actin dynamics and initiating HSV-1 entry. During early infection, the virus induces cofilin inactivation and F-actin polymerization via the EGFR-PI3K-Erk1/2-ROCK-LIMK signaling pathway, which may promote receptor clustering and initiate the entry process. Lipid rafts are clustered and serve as signaling platforms for EGFR-mediated cofilin inactivation. Subsequent viral penetration requires F-actin depolymerization through cofilin activation. Thus, the biphasic activation of cofilin represents specific cellular machinery usurped by HSV-1.
